Betavulgarin
KEGG compound C10201

## Properties
Formula: C17H12O6
Exact mass: 312.0634
Mol weight: 312.27

## Classification
Lipids > PK  Polyketides > PK12 Flavonoids > PK1205 Isoflavonoids
Phytochemical compounds > Flavonoids > Isoflavonoids > Isoflavones

## Cross-references
CAS: 51068-94-1
PubChem: 12387
ChEBI: 3081
LIPIDMAPS: LMPK12050361
KNApSAcK: C00002509
NIKKAJI: J624.057G
